Refsum Disease (SMP0000451, PW000122)

Organism: Homo sapiens
Category: Metabolite Pathway / Disease

Summary
Adult Refsum Disease (Classic Refsum Disease; Phytanic Acid Oxidase Deficiency; Heredopathia Atactica Polyneurtiformis; Hereditary Motor and Sensory Neuropathy IV; HSMN4; Adult Refsum Disease I; Adult Refsum Disease II), can be caused by mutations in the PHYH (or PAHX) gene, which encodes Phytanoyl-CoA hydroxylase (, the first enzyme in the Phytanic Acid Peroxisomal Oxidation pathway) on chromosome 10 (adult Refsum disease I), and by mutation of the PEX7 gene. A defect in phytanoyl-CoA hydroxylase results in accumulation of phytanic acid in the plasma, as well as low levels of pristanic acid due to the inability for phytanic acid to undergo alpha and beta oxidation. Symptoms include anosmia, ataxia, nystagmus, neurological deterioration and peripheral neuropathy. Adult Refsum disease is distinctly different from Infantile Refsum disease both genetically and phenotypically. Infantile Refsum disease involves mutations of the PEX1, PEX2 and PEX26 genes.

Proteins
Phytanoyl-CoA dioxygenase, peroxisomal (PHYH, O14832); Very long-chain acyl-CoA synthetase (SLC27A2, O14975); Fatty aldehyde dehydrogenase (ALDH3A2, P51648); ATP-binding cassette sub-family D member 1 (ABCD1, P33897); ATP-binding cassette sub-family D member 2 (ABCD2, Q9UBJ2); 2-hydroxyacyl-CoA lyase 1 (HACL1, Q9UJ83)

Metabolites
2-Hydroxyphytanoyl-CoA; Acetyl-CoA; Adenosine diphosphate; Adenosine triphosphate; Carbon dioxide; Coenzyme A; Formyl-CoA; Isobutyryl-CoA; NAD; NADH; Oxoglutaric acid; Oxygen; Phytanic acid; Phytanoyl-CoA; Pristanal; Pristanic acid; Propionyl-CoA; Pyrophosphate; Succinic acid; Water

Reactions and transport
1. Phytanic acid + Adenosine triphosphate + Coenzyme A => Phytanoyl-CoA + Adenosine diphosphate + Pyrophosphate; catalysed by Very long-chain acyl-CoA synthetase (SLC27A2); in Cytoplasm
2. Transport: Phytanoyl-CoA [Cytoplasm] => Phytanoyl-CoA [Peroxisome]; transporter: ATP-binding cassette sub-family D (ABCD1, ABCD2)
3. Oxygen + Oxoglutaric acid + Phytanoyl-CoA => Succinic acid + Carbon dioxide + 2-Hydroxyphytanoyl-CoA; catalysed by Phytanoyl-CoA dioxygenase, peroxisomal (PHYH); EC 1.14.11.18; in Peroxisome
4. 2-Hydroxyphytanoyl-CoA => Pristanal + Formyl-CoA; catalysed by 2-hydroxyacyl-CoA lyase 1 (HACL1); EC 4.1.-.-; in Peroxisome
5. Water + Pristanal + NAD => Pristanic acid + NADH; catalysed by Fatty aldehyde dehydrogenase (ALDH3A2); EC 1.2.1.3; in Peroxisome

Linked pathways
Phytanic Acid Peroxisomal Oxidation (SMP0000450) via Pristanic acid; Beta Oxidation via Pristanic acid, Acetyl-CoA, Propionyl-CoA, Isobutyryl-CoA

References
PMID 20301527, PMID 10198260, PMID 14702039, PMID 16572171, PMID 9326939, PMID 9326940, PMID 10051602, PMID 10468558, PMID 11042152, PMID 8528251, PMID 9027499, PMID 9070922